Data on one enzyme class from the literature (BRENDA) (part 1 of 5)
Reaction: phenylglyoxylate = benzaldehyde + CO2

Reaction and mechanism:
- phenylglyoxylate = benzaldehyde + CO2 (the reaction has two partially rate-determining steps: initial tetrahedral adduct formation and decarboxylation); Pseudomonas putida [Weiss 1988]

Natural substrates and products:
- the enzyme performs enantioselective synthesis of (S)-2-hydroxyketones. Its stereoselectivity is highly dependent on the structure of the substrate aldehydes; Pseudomonas putida [Tural 2013]
- when 3-ethoxy-4-hydroxybenzoylformate is provided at with Pseudomonas putida, it is completely transformed to ethyl vanillic acid after 2 days, but only trace amounts of ethyl vanillin are detected. Similar results are obtained when ethyl vanillin replaces 3-ethoxy-4-hydroxybenzoylformate as substrate, thus aldehyde dehydrogenation activity in Pseudomonas putida is greater than its synthesis activity. The recombinant Escherichia coli strain expressing the enzyme from Pseudomonas putida converts (S)-3-ethoxy-4-hydroxymandelic acid into ethyl vanillin, but does not degrade ethyl vanillin, overview; Pseudomonas putida, Pseudomonas putida ATCC 12633 [Pan 2013]
- 3-ethoxy-4-hydroxybenzoylformate -> ethyl vanillin + CO2; Pseudomonas putida, Pseudomonas putida ATCC 12633 [Pan 2013]
- Benzoylformate -> ? (enzyme is involved in the inducible pathway of mandelate); Acinetobacter calcoaceticus, Acinetobacter calcoaceticus N.C.I.B. 8250 [Jamaluddin 1973]
- Benzoylformate -> ? (enzyme is involved in the metabolic pathway of phenylglycine); Pseudomonas putida, Pseudomonas putida LW-4 [Van den Tweel 1986]
- Benzoylformate -> ? (enzyme is involved in the metabolism of mandelic acid); Neurospora crassa, Acinetobacter calcoaceticus, Acinetobacter calcoaceticus EBF 65/65 [Ramakrishna Rao 1977, Vakeria 1984]
- Benzoylformate -> ? (induced by mandelate); Pseudomonas putida, Pseudomonas putida PRS 1 [Hegeman 1976]
- Benzoylformate -> ? (the enzyme is involved in the pathway for catabolism of D(+)-mandelate and L-(-)-mandelate); Rhodotorula graminis [Durham 1984]
- Benzoylformate -> ? (third enzyme in the mandelate pathway); Pseudomonas putida [Hasson 1998]
- benzoylformate -> benzaldehyde + CO2; Pseudomonas putida [Kara 2011, Andrews 2016]
- phenylglyoxylate -> benzaldehyde + CO2; Pseudomonas putida, Pseudomonas putida ATCC 12633 [Pan 2013, Andrews 2014]
- phenylglyoxylate => benzaldehyde + CO2; Pseudomonas putida [Andrews 2013]

Substrates and products:
- best substrates in enantioselective synthesis of (S)-2-hydroxypropanone derivatives by C-C bond formation are meta-substituted benzaldehyde derivatives; Pseudomonas putida [Dünnwald 2000]
- does not perform the cleavage of 2-hydroxy ketones; Pseudomonas putida [Knoll 2006]
- isobutyraldehyde, pivalaldehyde, and tert-butylacetaldehyde are no substrates; Pseudomonas putida [Dominguez de Maria 2007]
- no activity with 3,3-dimethyl-2-oxopentanoic acid and cyclohexaneglyoxylic acid (wild-type enzyme and mutant enzymes A460I, F464I and A460I/F464I); Pseudomonas putida [Siegert 2005]
- synthesis of (S)-2-hydroxy-1-phenylpropanone by the immobilized recombinant enzyme is effective in cross acyloin reaction of benzaldehyde with acetaldehyde. The immobilized and free enzymes shows similar substrate specificity and activity; Pseudomonas putida [Tural 2014]
- the S-stereoselective addition of larger acceptor aldehydes, such as propanal with benzaldehyde and its derivatives is not catalyzed by the wild type enzyme, but with mutant enzyme L461A; Pseudomonas putida [Gocke 2008]
- the enzyme also performs the cross acyloin reaction of benzaldehyde with acetaldehyde to give (S)-2-hydroxy-1-phenylpropanone; Pseudomonas putida [Tural 2013]
- the enzyme exhibits very limited activity with pyruvate; Pseudomonas putida [Andrews 2016]
- the enzyme has the ability to carry out stereospecific carbon-carbon bond formation, with products including various 2-hydroxy ketones and benzoin derivatives, the enzyme also catalyzes the conversion of benzaldehyde and acetaldehyde into R-benzoin and, predominantly, S-2-hydroxypropiophenone, via stereospecific carboligation; Pseudomonas putida [Andrews 2013]
- very low activity with pyruvate, phenylpyruvate, 2-2oxopentanoate, 3-methyl-2-oxopentanoate, 2-oxobutanoate, and 3-methyl-2-oxobutanoate. No activity with 2-oxoglutarate; Mycolicibacterium smegmatis, Mycolicibacterium smegmatis mc2155 [Andrews 2015]
- (E)-2-oxo-4(pyridin-3-yl)-3-butenoic acid -> 3-(pyridin-3-yl)acrylaldehyde + CO2; Pseudomonas putida [Chakraborty 2009, Andrews 2014]
- (p-methoxybenzoyl)formate -> p-methoxybenzaldehyde + CO2; Pseudomonas putida [Weiss 1988]
- (p-methylbenzoyl)formate -> p-methylbenzaldehyde + CO2; Pseudomonas putida [Reynolds 1988, Weiss 1988]
- (R)-2-hydroxy-1-phenylpropanone + acetaldehyde <=> ?; Pseudomonas putida [Berheide 2015]
- (S)-2-hydroxy-1-phenylpropanone + acetaldehyde <=> ?; Pseudomonas putida [Berheide 2015]
- 2 benzaldehyde -> (R)-benzoin; Pseudomonas putida [Iding 1998, Tural 2015]
- 2 benzaldehyde -> (R)-benzoin (product: i.e. (R)-2-hydroxy-1,2-diphenylethan-1-one); Pseudomonas putida [Tural 2013]
- 2 benzaldehyde <=> (R)-benzoin; Pseudomonas putida [Berheide 2015]
- 2-fluoro-benzaldehyde + acetaldehyde -> (S)-1-(2-fluoro-phenyl)-2-hydroxy-propan-1-one; Pseudomonas putida [Iding 2000]
- 2-fluoro-benzaldehyde + acetaldehyde -> 1-(2-fluoro-phenyl)-2-hydroxy-propan-1-one (91% enantiomeric excess of the (S)-2-hydroxypropanone derivative); Pseudomonas putida [Dünnwald 2000]
- 2-fluorobenzaldehyde -> (R)-1,2-Bis-(2-fluoro-phenyl)-2-hydroxy-ethanone (carboligation; product: 68% yield and more than 99% enantiomeric excess of the (R)-enantiomer); Pseudomonas putida [Demir 1999]
- 2-furaldehyde + acetaldehyde -> (S)-1-Furan-2-yl-2-hydroxy-propan-1-one; Pseudomonas putida [Iding 2000]
- 2-furaldehyde -> (R)-1,2-di-furan-2-yl-2-hydroxy-ethanone (carboligation; product: 62% yield and 94% enantiomeric excess of the (R)-enantiomer); Pseudomonas putida [Demir 1999]
- 2-ketohexanoate -> valeraldehyde + CO2; Pseudomonas putida [Yep 2009]
- 2-ketopentanoate -> butyraldehyde + CO2; Pseudomonas putida [Yep 2009]
- 2-methyl-benzaldehyde + acetaldehyde -> (S)-2-hydroxy-1-(2-methylphenyl)-propanone; Pseudomonas putida [Iding 2000]
- 2-methyl-benzaldehyde + acetaldehyde -> 2-hydroxy-1-o-tolyl-propan-1-one (4% enantiomeric excess of the (S)-2-hydroxypropanone derivative); Pseudomonas putida [Dünnwald 2000]
- 2-oxo-3-phenylpropanoic acid -> phenylacetaldehyde + CO2; Pseudomonas putida [Siegert 2005]
- 2-oxo-4-methylhexanoic acid -> 3-methylpentanal + CO2; Pseudomonas putida [Siegert 2005]
- 2-oxo-4-methylpentanoic acid -> 3-methylbutanal + CO2; Pseudomonas putida [Siegert 2005]
- 2-oxo-4-phenylbutanoic acid -> 3-phenylpropionaldehyde + CO2; Pseudomonas putida [Siegert 2005]
- 2-oxo-5-phenylpentanoic acid -> 4-phenylpentanal + CO2; Pseudomonas putida [Siegert 2005]
- 2-oxobutanoate -> propionaldehyde + CO2; Pseudomonas putida [Yep 2009, Andrews 2016]
- 2-oxobutanoic acid -> propionaldehyde + CO2; Pseudomonas putida [Siegert 2005]
- 2-oxohexanoate -> valeraldehyde + CO2; Pseudomonas putida [Andrews 2016]
- 2-oxohexanoate -> valeraldehyde + CO2 (best substrate); Mycolicibacterium smegmatis, Mycolicibacterium smegmatis mc2155 [Andrews 2015]
- 2-oxohexanoic acid -> valeraldehyde + CO2; Pseudomonas putida [Siegert 2005]
- 2-oxopentanoate -> butyraldehyde + CO2; Pseudomonas putida [Andrews 2016]
- 2-oxopentanoic acid -> butyraldehyde + CO2; Pseudomonas putida [Siegert 2005]
- 3 benzaldehyde + acetaldehyde -> (R)-benzoin + (S)-2-hydroxypropiophenone; Pseudomonas putida [Siegert 2005]
- 3,5-Difluoro-benzaldehyde + acetaldehyde -> (S)-1-(3,5-Difluoro-phenyl)-2-hydroxy-propan-1-one; Pseudomonas putida [Iding 2000]
- 3,5-dimethoxybenzaldehyde + acetaldehyde -> (S)-1-(3,5-Dimethoxy-phenyl)-2-hydroxy-propan-1-one; Pseudomonas putida [Iding 2000]
- 3-Benzyloxy-benzaldehyde + acetaldehyde -> 1-(3-Benzyloxy-phenyl)-2-hydroxy-propan-1-one (more than 99% enantiomeric excess of the (S)-2-hydroxypropanone derivative); Pseudomonas putida [Dünnwald 2000]
- 3-bromo-benzaldehyde + acetaldehyde -> (S)-1-(3-bromo-phenyl)-2-hydroxy-propan-1-one; Pseudomonas putida [Iding 2000]
- 3-bromo-benzaldehyde + acetaldehyde -> 1-(3-bromo-phenyl)-2-hydroxy-propan-1-one (96% enantiomeric excess of the (S)-2-hydroxypropanone derivative); Pseudomonas putida [Dünnwald 2000]
- 3-chloro-benzaldehyde + acetaldehyde -> (S)-1-(3-chloro-phenyl)-2-hydroxy-propan-1-one; Pseudomonas putida [Iding 2000]
- 3-chloro-benzaldehyde + acetaldehyde -> 1-(3-chloro-phenyl)-2-hydroxy-propan-1-one (94% enantiomeric excess of the (S)-2-hydroxypropanone derivative); Pseudomonas putida [Dünnwald 2000]
- 3-ethoxy-benzaldehyde + acetaldehyde -> (S)-1-(3-ethoxy-phenyl)-2-hydroxy-propan-1-one; Pseudomonas putida [Iding 2000]
- 3-ethoxy-benzaldehyde + acetaldehyde -> 1-(3-ethoxy-phenyl)-2-hydroxy-propan-1-one (97% enantiomeric excess of the (S)-2-hydroxypropanone derivative); Pseudomonas putida [Dünnwald 2000]
- 3-fluoro-benzaldehyde + acetaldehyde -> (S)-1-(3-fluoro-phenyl)-2-hydroxy-propan-1-one; Pseudomonas putida [Iding 2000]
- 3-fluoro-benzaldehyde + acetaldehyde -> (S)-1-(3-fluoro-phenyl)-2-hydroxy-propan-1-one (87% enantiomeric excess of the (S)-2-hydroxypropanone derivative); Pseudomonas putida [Dünnwald 2000]
- 3-formyl-benzonitrile + acetaldehyde -> 3-((S)-2-hydroxy-propionyl)-benzonitrile; Pseudomonas putida [Iding 2000]
- 3-formyl-benzonitrile + acetaldehyde -> 3-(2-hydroxy-propionyl)-benzonitrile (92% enantiomeric excess of the (S)-2-hydroxypropanone derivative); Pseudomonas putida [Dünnwald 2000]
- 3-hydroxy-benzaldehyde + acetaldehyde -> (S)-2-hydroxy-1-(3-hydroxy-phenyl)-propan-1-one; Pseudomonas putida [Iding 2000]
- 3-hydroxy-benzaldehyde + acetaldehyde -> 2-hydroxy-1-(3-hydroxy-phenyl)-propan-1-one (92% enantiomeric excess of the (S)-2-hydroxypropanone derivative); Pseudomonas putida [Dünnwald 2000]
- 3-isopropoxy-benzaldehyde + acetaldehyde -> (S)-2-hydroxy-1-(3-isopropoxy-phenyl)-propan-1-one; Pseudomonas putida [Iding 2000]
- 3-isopropoxy-benzaldehyde + acetaldehyde -> 2-hydroxy-1-(3-isopropoxy-phenyl)-propan-1-one (more thahn 99% enantiomeric excess of the (S)-2-hydroxypropanone derivative); Pseudomonas putida [Dünnwald 2000]
- 3-methoxy-benzaldehyde + acetaldehyde -> (S)-2-hydroxy-1-(3-methoxy-phenyl)-propan-1-one; Pseudomonas putida [Iding 2000]
- 3-methoxy-benzaldehyde + acetaldehyde -> 2-hydroxy-1-(3-methoxy-phenyl)-propan-1-one (96% enantiomeric excess of the (S)-2-hydroxypropanone derivative); Pseudomonas putida [Dünnwald 2000]
- 3-methoxybenzaldehyde -> (R)-2-Hydroxy-1,2-bis-(3-methoxy-phenyl)-ethanone (carboligation; product: 18% yield and more than 99% enantiomeric excess of the (R)-enantiomer); Pseudomonas putida [Demir 1999]
- 3-Methoxymethoxy-benzaldehyde + acetaldehyde -> (S)-2-Hydroxy-1-(3-methoxymethoxy-phenyl)-propan-1-one; Pseudomonas putida [Iding 2000]
- 3-methyl-2-oxobutanoate -> 2-methylpropanal + CO2; Pseudomonas putida [Andrews 2016]
- 3-methyl-2-oxobutanoic acid -> 2-methylpropanal + CO2; Pseudomonas putida [Siegert 2005]
- 3-methyl-2-oxopentanoate -> 2-methylbutanal + CO2; Pseudomonas putida [Andrews 2016]
- 3-methyl-2-oxopentanoic acid -> 2-methylbutanal + CO2; Pseudomonas putida [Siegert 2005]
- 3-methyl-benzaldehyde + acetaldehyde -> (S)-2-hydroxy-1-m-tolyl-propan-1-one; Pseudomonas putida [Iding 2000]
- 3-methyl-benzaldehyde + acetaldehyde -> 2-hydroxy-1-m-tolyl-propan-1-one (97% enantiomeric excess of the (S)-2-hydroxypropanone derivative); Pseudomonas putida [Dünnwald 2000]
- 3-Phenoxy-benzaldehyde + acetaldehyde -> 2-Hydroxy-1-(3-phenoxy-phenyl)-propan-1-one (more than 99% enantiomeric excess of the (S)-2-hydroxypropanone derivative); Pseudomonas putida [Dünnwald 2000]
- 4,4-dimethyl-2-oxopentanoic acid -> 3,3-dimethylbutanal + CO2; Pseudomonas putida [Siegert 2005]
- 4-Bromo-benzaldehyde + acetaldehyde -> 1-(4-Bromo-phenyl)-2-hydroxy-propan-1-one (83% enantiomeric excess of the (S)-2-hydroxypropanone derivative); Pseudomonas putida [Dünnwald 2000]
- 4-bromobenzaldehyde + acetaldehyde -> (S)-1-(4-Bromo-phenyl)-2-hydroxy-propan-1-one; Pseudomonas putida [Iding 2000]
- 4-bromobenzaldehyde -> (R)-1,2-bis-(4-bromo-phenyl)-2-hydroxy-ethanone (carboligation; product: 13% yield and more than 99% enantiomeric excess of the (R)-enantiomer); Pseudomonas putida [Demir 1999]
- 4-Chloro-benzaldehyde + acetaldehyde -> 1-(4-Chloro-phenyl)-2-hydroxy-propan-1-one (82% enantiomeric excess of the (S)-2-hydroxypropanone derivative); Pseudomonas putida [Dünnwald 2000]
- 4-chlorobenzaldehyde + acetaldehyde -> (S)-1-(4-Chloro-phenyl)-2-hydroxy-propan-1-one; Pseudomonas putida [Iding 2000]
- 4-chlorobenzaldehyde -> (R)-1,2-bis-(4-chloro-phenyl)-2-hydroxy-ethanone (carboligation; product: 17% yield and more than 99% enantiomeric excess of the (R)-enantiomer); Pseudomonas putida [Demir 1999]
- 4-fluoro-benzaldehyde + acetaldehyde -> (S)-1-(4-fluoro-phenyl)-2-hydroxy-propan-1-one; Pseudomonas putida [Iding 2000]
- 4-fluoro-benzaldehyde + acetaldehyde -> 1-(4-fluoro-phenyl)-2-hydroxy-propan-1-one (87% enantiomeric excess of the (S)-2-hydroxypropanone derivative); Pseudomonas putida [Dünnwald 2000]
- 4-fluorobenzaldehyde -> (R)-1,2-Bis-(4-fluoro-phenyl)-2-hydroxy-ethanone (carboligation; product: 25% yield and more than 99% enantiomeric excess of the (R)-enantiomer); Pseudomonas putida [Demir 1999]
- 4-Formyl-benzonitrile + acetaldehyde -> 4-(2-Hydroxy-propionyl)-benzonitrile (74% enantiomeric excess of the (S)-2-hydroxypropanone derivative); Pseudomonas putida [Dünnwald 2000]
- 4-formylbenzonitrile + acetaldehyde -> 4-((S)-2-Hydroxy-propionyl)-benzonitrile; Pseudomonas putida [Iding 2000]
- 4-Hydroxy-benzaldehyde + acetaldehyde -> 2-Hydroxy-1-(4-hydroxy-phenyl)-propan-1-one (86% enantiomeric excess of the (S)-2-hydroxypropanone derivative); Pseudomonas putida [Dünnwald 2000]
- 4-hydroxybenzaldehyde + acetaldehyde -> (S)-2-Hydroxy-1-(4-hydroxy-phenyl)-propan-1-one; Pseudomonas putida [Iding 2000]
- 4-Methoxy-benzaldehyde + acetaldehyde -> 2-Hydroxy-1-(4-methoxy-phenyl)-propan-1-one (92% enantiomeric excess of the (S)-2-hydroxypropanone derivative); Pseudomonas putida [Dünnwald 2000]
- 4-methoxybenzaldehyde + acetaldehyde -> (S)-2-Hydroxy-1-(4-methoxy-phenyl)-propan-1-one; Pseudomonas putida [Iding 2000]
- 4-methoxybenzaldehyde -> (R)-2-Hydroxy-1,2-bis-(4-methoxy-phenyl)-ethanone (carboligation; product: 12% yield and more than 99% enantiomeric excess of the (R)-enantiomer); Pseudomonas putida [Demir 1999]
- 4-methyl-2-oxopentanoate -> 3-methylbutanal + CO2; Pseudomonas putida [Andrews 2016]
- 4-Methyl-benzaldehyde + acetaldehyde -> 2-Hydroxy-1-p-tolyl-propan-1-one (88% enantiomeric excess of the (S)-2-hydroxypropanone derivative); Pseudomonas putida [Dünnwald 2000]
- 4-methylbenzaldehyde + acetaldehyde -> (S)-2-Hydroxy-1-p-tolyl-propan-1-one; Pseudomonas putida [Iding 2000]
- 4-methylbenzaldehyde -> (R)-2-Hydroxy-1,2-di-p-tolyl-ethanone (carboligation; product: 69% yield and more than 99% enantiomeric excess of the (R)-enantiomer); Pseudomonas putida [Demir 1999]
- 4-methylthio-2-oxobutanoate -> 3-(methylsulfanyl)propanal + CO2; Mycolicibacterium smegmatis, Mycolicibacterium smegmatis mc2155, Pseudomonas putida [Andrews 2015, Andrews 2016]
- 5-Isopropyl-furan-2-carbaldehyde + acetaldehyde -> 2-Hydroxy-1-(5-isopropyl-furan-2-yl)-propan-1-one (73% enantiomeric excess of the (S)-2-hydroxypropanone derivative); Pseudomonas putida [Dünnwald 2000]
- 5-Methyl-furan-2-carbaldehyde + acetaldehyde -> 2-Hydroxy-1-(5-methyl-furan-2-yl)-propan-1-one (86% enantiomeric excess of the (S)-2-hydroxypropanone derivative); Pseudomonas putida [Dünnwald 2000]
- 5-methyl-furan-2-carbaldehyde -> (R)-2-Hydroxy-1,2-bis-(5-methyl-furan-2-yl)-ethanone (carboligation; product: 50% yield and 96% enantiomeric excess of the (R)-enantiomer); Pseudomonas putida [Demir 1999]
- 8-Hydroxy-quinoline-2-carbaldehyde + acetaldehyde -> 2-Hydroxy-1-(8-hydroxy-quinolin-2-yl)-propan-1-one; Pseudomonas putida [Dünnwald 2000]
- [m-(Fluoromethyl)benzoyl]formate -> ?; Pseudomonas putida [Weiss 1988]
- [p-(Chloromethyl)benzoyl]formate -> ?; Pseudomonas putida [Reynolds 1988, Weiss 1988]
- [p-(Fluoromethyl)benzoyl]formate -> ?; Pseudomonas putida [Reynolds 1988]
- acetaldehyde + acetaldehyde -> (3R)-3-hydroxybutan-2-one; Pseudomonas putida [Iding 2000]
- acetaldehyde -> (R)-acetoin; Pseudomonas putida [Dominguez de Maria 2007]
- acetic acid 3-formyl-phenyl ester + acetaldehyde -> (S)-1-(3-acetoxyphenyl)-2-hydroxy-propanone; Pseudomonas putida [Iding 2000]
- acetic acid 3-formyl-phenyl ester + acetaldehyde -> acetic acid 3-(2-hydroxy-propionyl)-phenyl ester (more than 99% enantiomeric excess of the (S)-2-hydroxypropanone derivative); Pseudomonas putida [Dünnwald 2000]
- benzaldehyde + acetaldehyde -> (R)-2-hydroxypropiophenone (reactions performed at high benzaldehyde concentrations and at high hydrostatic pressures show an increase in (R)-2-hydroxypropiophenone ((R)-2-HPP) formation catalyzed by BFD variants F464I, A460I, and A460I/F464I. For BFD mutant A460I/F464I there is an increase in the ee of (R)-2-HPP up to 80%, whereas at atmospheric conditions this variant synthesizes (R)-2-HPP with an ee of only 50%. Alkaline conditions (up to pH 8.5) and high hydrostatic pressures result in an increase of (R)-2-HPP synthesis, especially in the case of variant A460I and F464I); Pseudomonas putida [Kara 2011]
- benzaldehyde + acetaldehyde -> (S)-2-hydroxy-1-phenyl-propanone; Pseudomonas putida [Lingen 2002]
- benzaldehyde + acetaldehyde -> (S)-2-hydroxy-1-phenyl-propanone (the enantiomeric excess of (S)-2-hydroxy-1-phenyl-propanonedecreases with increasing temperature from 4°C to 30°C); Pseudomonas putida [Iding 2000]
- benzaldehyde + acetaldehyde -> (S)-2-hydroxy-1-phenylpropan-1-one; Pseudomonas putida [Gocke 2008]
- benzaldehyde + acetaldehyde -> (S)-2-hydroxypropiophenone; Pseudomonas putida [Berheide 2010]
- benzaldehyde + acetaldehyde -> (S)-2-hydroxypropiophenone (product: i.e. acyloin); Pseudomonas putida [Topal 2010]
- benzaldehyde + acetaldehyde -> 2-hydroxy-1-phenyl-propan-1-one (92% enantiomeric excess of the (S)-2-hydroxypropanone derivative); Pseudomonas putida [Dünnwald 2000]
- benzaldehyde + acetaldehyde -> 2-hydroxypropiophenone; Pseudomonas putida [Peper 2011, Palmen 2010, Tural 2015]
- benzaldehyde + acetaldehyde <=> (S)-2-hydroxy-1-phenylpropanone; Pseudomonas putida [Berheide 2015]
- benzaldehyde + acetaldehyde <=> (S)-2-hydroxypropiophenone; Pseudomonas putida [Brandt 2009]
- benzaldehyde + benzaldehyde -> (2R)-2-hydroxy-1,2-diphenylethanone; Pseudomonas putida [Iding 2000]
- benzaldehyde + benzaldehyde -> (R)-benzoin; Pseudomonas putida [Knoll 2006, Gocke 2008]
- benzaldehyde + benzaldehyde -> (R)-benzoin (carboligation; product: 70% yield and more than 99% enantiomeric excess of the (R)-enantiomer); Pseudomonas putida [Demir 1999]
- benzaldehyde + benzaldehyde -> (R)-benzoin (in the liquid phase); Pseudomonas putida [Mikolajek 2007b]
- benzaldehyde + benzaldehyde <=> (R)-benzoin; Pseudomonas putida [Brandt 2009]
- benzoin + acetaldehyde <=> 2-hydroxy-1-phenylpropanone; Pseudomonas putida [Berheide 2015]
- Benzoylformate + acetaldehyde -> (S)-2-Hydroxypropiophenone; Pseudomonas putida [Knoll 2006, Mikolajek 2007a]
- Benzoylformate + acetaldehyde -> (S)-2-Hydroxypropiophenone (product: benzaldehyde and benzyl alcohol are formed as by-products); Pseudomonas putida [Wilcocks 1992]
- benzoylformate -> benzaldehyde + CO2; Pseudomonas putida, Pseudomonas putida LW-4, Pseudomonas aeruginosa, Acinetobacter calcoaceticus, Rhodotorula graminis, Neurospora crassa, Acinetobacter calcoaceticus N.C.I.B. 8250, Acinetobacter calcoaceticus EBF 65/65, Pseudomonas putida PRS 1, Pseudomonas putida KT 2240, Pseudomonas stutzeri, Pseudomonas stutzeri ST-201, Mycolicibacterium smegmatis, Mycolicibacterium smegmatis mc2155 [Reynolds 1988, Weiss 1988, Van den Tweel 1986, Dirmaier 1986, Barrowman 1986, Durham 1984, Ramakrishna Rao 1977, Jamaluddin 1973, Hegeman 1970, Iding 1998, Hasson 1998, Wilcocks 1992, Hasson 1995, Vakeria 1984, Hegeman 1976, Polovnikova 2003, Iding 2000, Lingen 2003, Henning 2006, Nemeria 2007, Saehuan 2007, Kluger 2006a, Knoll 2006, Mikolajek 2007a, Dominguez de Maria 2007]
- benzoylformate -> benzaldehyde + CO2; further papers [Kluger 2006b, Bera 2007, Mikolajek 2007b, Lingen 2002, Chakraborty 2009, Gocke 2008, Yep 2008, Bruning 2009, Topal 2010, Peper 2011, Palmen 2010, Andrews 2015]
- benzoylformate -> benzaldehyde + CO2 (best substrate for wild-type enzyme and mutant enzymes A460I, F464I, and A4670I, F464I); Pseudomonas putida [Siegert 2005]
- benzoylformate -> benzaldehyde + CO2 (highest activity); Pseudomonas putida [Andrews 2016]
- benzylformate -> benzaldehyde + CO2; Pseudomonas putida [Bruning 2009, Yep 2009, Berheide 2010]
- butyraldehyde -> ?; Pseudomonas putida [Topal 2010]
- cyclohex-1-ene-1-carbaldehyde + acetaldehyde -> (S)-1-Cyclohex-1-enyl-2-hydroxy-propan-1-one; Pseudomonas putida [Iding 2000]
- Cyclohex-1-enecarbaldehyde + acetaldehyde -> 1-Cyclohex-1-enyl-2-hydroxy-propan-1-one (94% enantiomeric excess of the (S)-2-hydroxypropanone derivative); Pseudomonas putida [Dünnwald 2000]
- cyclohexanecarbaldehyde + acetaldehyde -> (S)-1-cyclohexyl-2-hydroxy-propan-1-one; Pseudomonas putida [Iding 2000]
- cyclohexanecarbaldehyde + acetaldehyde -> 1-cyclohexyl-2-hydroxy-propan-1-one (61% enantiomeric excess of the (S)-2-hydroxypropanone derivative); Pseudomonas putida [Dünnwald 2000]
- Furan-2-carbaldehyde + acetaldehyde -> 1-Furan-2-yl-2-hydroxy-propan-1-one (45% enantiomeric excess of the (S)-2-hydroxypropanone derivative); Pseudomonas putida [Dünnwald 2000]
- isovaleraldehyde -> (R)-5-hydroxy-2,7-dimethyloctan-4-one; Pseudomonas putida [Dominguez de Maria 2007]

Enzyme: EC 4.1.1.7: benzoylformate decarboxylase.
Class: Lyases > Carbon-carbon lyases > Carboxy-lyases
Synonyms: Phenylglyoxylate decarboxylase, Decarboxylase, benzoylformate, BFD, BFDC, MdlC, BfdB, BfdM, benzoylformate decarboxylase
BRENDA pathways: ethanol fermentation; phenylalanine metabolism; valine metabolism
KEGG pathways: Aminobenzoate degradation; Microbial metabolism in diverse environments; Phenylalanine metabolism
MetaCyc pathways: 3-methylbutanol biosynthesis (engineered); 4-hydroxymandelate degradation; D-phenylglycine degradation; L-isoleucine degradation II; L-leucine degradation III; L-methionine degradation III; L-phenylalanine degradation II (anaerobic); L-phenylalanine degradation III; L-valine degradation II; acetaldehyde biosynthesis II; butanol and isobutanol biosynthesis (engineered); indole-3-acetate degradation II; long chain fatty acid ester synthesis (engineered); mandelate degradation I; pyruvate fermentation to acetate VIII; pyruvate fermentation to acetoin III; pyruvate fermentation to ethanol II; pyruvate fermentation to isobutanol (engineered)
Protein:
- Pseudomonas putida, Pseudomonas putida LW-4, Pseudomonas aeruginosa, Rhodotorula graminis, Neurospora crassa, Acinetobacter calcoaceticus, Acinetobacter calcoaceticus EBF 65/65, Pseudomonas putida PRS 1, Pseudomonas putida KT 2240, Pseudomonas stutzeri, Pseudomonas stutzeri ST-201, Mycolicibacterium smegmatis, Mycolicibacterium smegmatis mc2155 [Reynolds 1988, Weiss 1988, Van den Tweel 1986, Dirmaier 1986, Barrowman 1986, Durham 1984, Ramakrishna Rao 1977, Hegeman 1970, Iding 1998, Wilcocks 1992, Hasson 1995, Vakeria 1984, Hegeman 1976, Tsou 1990, Iding 2000, Dünnwald 2000, Demir 1999, Henning 2006, Nemeria 2007, Saehuan 2007, Kluger 2006a, Mikolajek 2007a, Dominguez de Maria 2007, Kluger 2006b, Mikolajek 2007b]
- further papers [Lingen 2002, Hilterhaus 2008, Berheide 2010, Kara 2011, Palmen 2010, Tural 2013, Andrews 2013, Tural 2014, Andrews 2015, Berheide 2015, Tural 2015]
- N.C.I.B. 8250; Acinetobacter calcoaceticus, Acinetobacter calcoaceticus N.C.I.B. 8250 [Jamaluddin 1973]
- no antigenic cross-reactivity with the enzymes of Pseudomonas aeruginosa and Pseudomonas putida; Acinetobacter calcoaceticus [Barrowman 1986]
- mdlC (P20906); Pseudomonas putida [Hasson 1998, Polovnikova 2003, Lingen 2003, Siegert 2005, Knoll 2006, Bera 2007, Chakraborty 2009, Gocke 2008, Yep 2008, Brandt 2009, Bruning 2009, Yep 2009, Topal 2010, Peper 2011, Andrews 2014, Andrews 2016]
- mdlC (P20906) (gene mdlC); Pseudomonas putida, Pseudomonas putida ATCC 12633 [Pan 2013]

References:
[Reynolds 1988] Reynolds, L.J.; Garcia, G.A.; Kozarich, J.W.; Kenyon, G.L. Differential reactivity in the processing of [p-(halomethyl)benzoyl]formates by benzoylformate decarboxylase, a thiamin pyrophosphate dependent enzyme (1988), Biochemistry, 27, 5530-5538.
[Weiss 1988] Weiss, P.M.; Garcia, G.A.; Kenyon, G.L.; Cleland, W.W.; Cook, P.F. Kinetics and mechanism of benzoylformate decarboxylase using 13C and solvent deuterium isotope effects on benzoylformate and benzoylformate analogues (1988), Biochemistry, 27, 2197-2205.
[Van den Tweel 1986] Van den Tweel, W.J.J.; Smits, J.P.; de Bont, J.A.M. Microbial metabolism of D- and L-phenylglycine by Pseudomonas putida LW-4 (1986), Arch. Microbiol., 144, 169-174.
[Dirmaier 1986] Dirmaier, L.J.; Garcia, G.A.; Kozarich, J.W.; Kenyon, G.L. Inhibition of benzoylformate decarboxylase by [p-(bromomethyl)benzoyl]formate. Enzyme-catalyzed modification of thiamine pyrophosphate by halide elimination and tautomerization (1986), J. Am. Chem. Soc., 108, 3149-3150.
[Barrowman 1986] Barrowman, M.M.; Harnett, W.; Scott, A.J.; Fewson, C.A.; Kusel, J.R. Immunological comparison of microbial TPP-dependent non-oxidative alpha-keto acid decarboxylase (1986), FEMS Microbiol. Lett., 34, 57-60.
[Durham 1984] Durham, D.R. Initial reactions involved in the dissimilation of mandelate by Rhodotorula graminis (1984), J. Bacteriol., 160, 778-780.
[Ramakrishna Rao 1977] Ramakrishna Rao, D.N.; Vaidyanathan, C.S. Metabolism of mandelic acid by Neurospora crassa (1977), Can. J. Microbiol., 23, 1496-1499.
[Jamaluddin 1973] Jamaluddin, M.; Fewson, C.A. Negative Co-operativity in the benzoylformate decarboxylase of Acinetobacter calcoaceticus N.C.I.B. 8250 (1973), Biochem. Soc. Trans., 1, 1258-1260.
[Hegeman 1970] Hegeman, G.D. Benzoylformate decarboxylase (Pseudomonas putida) (1970), Methods Enzymol., 17A, 674-678.
[Iding 1998] Iding, H.; Siegert, P.; Mesch, K.; Pohl, M. Application of alpha-keto acid decarbpoxylases in biotransformations (1998), Biochim. Biophys. Acta, 1385, 307-322.
[Hasson 1998] Hasson, M.S.; Muscate, A.; McLeish, M.J.; Polovnikova, L.S.; Gerlt, J.A.; Kenyon, G.L.; Petsko, G.A.; Ringe, D. The crystal structure of benzoylformate decarboxylase at 1.6 A resolution: diversity of catalytic residues in thiamin diphosphate-dependent enzymes (1998), Biochemistry, 37, 9918-9930.
[Wilcocks 1992] Wilcocks, R.; Ward, O.P.; Collins, S.; Dewdney, N.J.; Hong, Y.; Prosen, E. Acyloin formation by benzoylformate decarboxylase from Pseudomonas putida (1992), Appl. Environ. Microbiol., 58, 1699-1704.
[Hasson 1995] Hasson, M.S.; Muscate, A.; Henehan, G.T.M.; Guidinger, P.F.; Petsko, G.A.; Ringe, D.; Kenyon, G.L. Purification and crystallization of benzoylformate decarboxylase (1995), Protein Sci., 4, 955-959.
[Vakeria 1984] Vakeria, D.; Vivian, A.; Fewson, C.A. Isolation, characterization and mapping of mandelate pathway mutants of Acinetobacter calcoaceticus (1984), J. Gen. Microbiol., 130, 2893-2903.
[Hegeman 1976] Hegeman, G.D.; Root, R. The effect of a non-metabolizable analog on mandelate catabolism in Pseudomonas putida (1976), Arch. Microbiol., 110, 19-25.
[Tsou 1990] Tsou, A.Y.; Ransom, S.C.; Gerlt, J.A.; Buechter, D.D.; Babbitt, P.C.; Kenyon, G.L. Mandelate pathway of Pseudomonas putida: sequence relationships involving mandelate racemase, (S)-mandelate dehydrogenase, and benzoylformate decarboxylase and expression of benzoylformate decarboxylase in Escherichia coli (1990), Biochemistry, 29, 9856-9862.
[Polovnikova 2003] Polovnikova, E.S.; McLeish, M.J.; Sergienko, E.A.; Burgner, J.T.; Anderson, N.L.; Bera, A.K.; Jordan, F.; Kenyon, G.L.; Hasson, M.S. Structural and kinetic analysis of catalysis by a thiamin diphosphate-dependent enzyme, benzoylformate decarboxylase (2003), Biochemistry, 42, 1820-1830.
[Iding 2000] Iding, H.; Dünnwald, T.; Greiner, L.; Liese, A.; Müller, M.; et al. Benzoylformate decarboxylase from Pseudomonas putida as stable catalyst for the synthesis of chiral 2-hydroxy ketones (2000), Chem. Eur. J., 6, 1483-1495.
[Lingen 2003] Lingen, B.; Kolter-Jung, D.; Dunkelmann, P.; Feldmann, R.; Grotzinger, J.; Pohl, M.; Muller, M. Alteration of the substrate specificity of benzoylformate decarboxylase from Pseudomonas putida by directed evolution (2003), ChemBioChem, 4, 721-726.
[Dünnwald 2000] Dünnwald, T.; Demir, A.S.; Siegert, P.; Pohl, M.; Muller, M. Enantioselective synthesis of (S)-2-hydroxypropanone derivatives by benzoylformate decarboxylase catalyzed C-C bond formation (2000), Eur. J. Org. Chem., 2000, 2161-2170.
[Demir 1999] Demir, A.S.; Dünnwald, T.; Iding, H.; Pohl, M.; Müller, M. Asymmetric benzoin reaction catalyzed by benzoylformate decarboxylase (1999), Tetrahedron, 10, 4769-4774.
[Siegert 2005] Siegert, P.; McLeish, M.J.; Baumann, M.; Iding, H.; Kneen, M.M.; Kenyon, G.L.; Pohl, M. Exchanging the substrate specificities of pyruvate decarboxylase from Zymomonas mobilis and benzoylformate decarboxylase from Pseudomonas putida (2005), Protein Eng. Des. Sel., 18, 345-357.
[Henning 2006] Henning, H.; Leggewie, C.; Pohl, M.; Mueller, M.; Eggert, T.; Jaeger, K.E. Identification of novel benzoylformate decarboxylases by growth selection (2006), Appl. Environ. Microbiol., 72, 7510-7517.
[Nemeria 2007] Nemeria, N.; Korotchkina, L.; McLeish, M.J.; Kenyon, G.L.; Patel, M.S.; Jordan, F. Elucidation of the chemistry of enzyme-bound thiamin diphosphate prior to substrate binding: defining internal equilibria among tautomeric and ionization states (2007), Biochemistry, 46, 10739-10744.
[Saehuan 2007] Saehuan, C.; Rojanarata, T.; Wiyakrutta, S.; McLeish, M.J.; Meevootisom, V. Isolation and characterization of a benzoylformate decarboxylase and a NAD+/NADP+-dependent benzaldehyde dehydrogenase involved in D-phenylglycine metabolism in Pseudomonas stutzeri ST-201 (2007), Biochim. Biophys. Acta, 1770, 1585-1592.
[Kluger 2006a] Kluger, R.; Yu, D. Protein-enhanced decarboxylation of the covalent intermediate in benzoylformate decarboxylase--Desolvation or acid catalysis? (2006), Bioorg. Chem., 34, 337-344.
[Knoll 2006] Knoll, M.; Mueller, M.; Pleiss, J.; Pohl, M. Factors mediating activity, selectivity, and substrate specificity for the thiamin diphosphate-dependent enzymes benzaldehyde lyase and benzoylformate decarboxylase (2006), Chembiochem, 7, 1928-1934.
[Mikolajek 2007a] Mikolajek, R.; Spiess, A.C.; Pohl, M.; Lamare, S.; Buechs, J. An activity, stability and selectivity comparison of propioin synthesis by thiamine diphosphate-dependent enzymes in a solid/gas bioreactor (2007), Chembiochem, 8, 1063-1070.
[Dominguez de Maria 2007] Dominguez de Maria, P.; Pohl, M.; Gocke, D.; Groeger, H.; Trauthwein, H.; Stillger, T.; Walter, L.; Mueller, M. Asymmetric synthesis of aliphatic 2-hydroxy ketones by enzymatic carboligation of aldehydes (2007), Eur. J. Org. Chem., 2007, 2940-2944.
[Kluger 2006b] Kluger, R.; Ikeda, G.; Hu, Q.; Cao, P.; Drewry, J. Accelerating unimolecular decarboxylation by preassociated acid catalysis in thiamin-derived intermediates: implicating Bronsted acids as carbanion traps in enzymes (2006), J. Am. Chem. Soc., 128, 15856-15864.
[Bera 2007] Bera, A.K.; Polovnikova, L.S.; Roestamadji, J.; Widlanski, T.S.; Kenyon, G.L.; McLeish, M.J.; Hasson, M.S. Mechanism-based inactivation of benzoylformate decarboxylase, a thiamin diphosphate-dependent enzyme (2007), J. Am. Chem. Soc., 129, 4120-4121.
[Mikolajek 2007b] Mikolajek, R.; Spiess, A.C.; Buechs, J. Feasibility of gas/solid carboligation: conversion of benzaldehyde to benzoin using thiamine diphosphate-dependent enzymes (2007), J. Biotechnol., 129, 723-725.
[Lingen 2002] Lingen, B.; Grotzinger, J.; Kolter, D.; Kula, M.R.; Pohl, M. Improving the carboligase activity of benzoylformate decarboxylase from Pseudomonas putida by a combination of directed evolution and site-directed mutagenesis (2002), Protein Eng., 15, 585-593.
[Chakraborty 2009] Chakraborty, S.; Nemeria, N.S.; Balakrishnan, A.; Brandt, G.S.; Kneen, M.M.; Yep, A.; McLeish, M.J.; Kenyon, G.L.; Petsko, G.A.; Ringe, D.; Jordan, F. Detection and time course of formation of major thiamin diphosphate-bound covalent intermediates derived from a chromophoric substrate analogue on benzoylformate decarboxylase (2009), Biochemistry, 48, 981-994.
[Hilterhaus 2008] Hilterhaus, L.; Minow, B.; Mueller, J.; Berheide, M.; Quitmann, H.; Katzer, M.; Thum, O.; Antranikian, G.; Zeng, A.P.; Liese, A. Practical application of different enzymes immobilized on sepabeads (2008), Bioprocess Biosyst. Eng., 31, 163-171.
[Gocke 2008] Gocke, D.; Walter, L.; Gauchenova, E.; Kolter, G.; Knoll, M.; Berthold, C.L.; Schneider, G.; Pleiss, J.; Mueller, M.; Pohl, M. Rational protein design of ThDP-dependent enzymes-engineering stereoselectivity (2008), ChemBioChem, 9, 406-412.
[Yep 2008] Yep, A.; Kenyon, G.L.; McLeish, M.J. Saturation mutagenesis of putative catalytic residues of benzoylformate decarboxylase provides a challenge to the accepted mechanism (2008), Proc. Natl. Acad. Sci. USA, 105, 5733-5738.
[Brandt 2009] Brandt, G.S.; Kneen, M.M.; Chakraborty, S.; Baykal, A.T.; Nemeria, N.; Yep, A.; Ruby, D.I.; Petsko, G.A.; Kenyon, G.L.; McLeish, M.J.; Jordan, F.; Ringe, D. Snapshot of a reaction intermediate: analysis of benzoylformate decarboxylase in complex with a benzoylphosphonate inhibitor (2009), Biochemistry, 48, 3247-3257.
[Bruning 2009] Bruning, M.; Berheide, M.; Meyer, D.; Golbik, R.; Bartunik, H.; Liese, A.; Tittmann, K. Structural and kinetic studies on native intermediates and an intermediate analogue in benzoylformate decarboxylase reveal a least motion mechanism with an unprecedented short-lived predecarboxylation intermediate (2009), Biochemistry, 48, 3258-3268.
[Yep 2009] Yep, A.; McLeish, M.J. Engineering the substrate binding site of benzoylformate decarboxylase (2009), Biochemistry, 48, 8387-8395.
[Berheide 2010] Berheide, M.; Peper, S.; Kara, S.; Long, W.S.; Schenkel, S.; Pohl, M.; Niemeyer, B.; Liese, A. Influence of the hydrostatic pressure and pH on the asymmetric 2-hydroxyketone formation catalyzed by Pseudomonas putida benzoylformate decarboxylase and variants thereof (2010), Biotechnol. Bioeng., 106, 18-26.
[Topal 2010] Topal, K.; Atilgan, C.; Demir, A.; Aviyente, V. Understanding the mode of action of ThDP in benzoylformate decarboxylase (2010), Biopolymers, 93, 32-46.
[Peper 2011] Peper, S.; Kara, S.; Long, W.S.; Liese, A.; Niemeyer, B. Immobilization and characterization of benzoylformate decarboxylase from Pseudomonas putida on spherical silica carrier (2011), Bioprocess Biosyst. Eng., 34, 671-680.
[Kara 2011] Kara, S.; Long, W.S.; Berheide, M.; Peper, S.; Niemeyer, B.; Liese, A. Influence of reaction conditions on the enantioselectivity of biocatalyzed C-C bond formations under high pressure conditions (2011), J. Biotechnol., 152, 87-92.
[Palmen 2010] Palmen, T.G.; Nieveler, J.; Froelich, B.; Treffenfeldt, W.; Pohl, M.; Buechs, J. Physiological relation between respiration activity and heterologous expression of selected benzoylformate decarboxylase variants in Escherichia coli (2010), Microb. Cell Fact., 9, 76.
[Pan 2013] Pan, X.X.; Li, J.J.; Wang, M.G.; He, W.S.; Jia, C.S.; Zhang, X.M.; Feng, B.; Li, D.L.; Zeng, Z. Oxidative decarboxylation of mandelic acid derivative by recombinant Escherichia coli: a novel method of ethyl vanillin synthesis (2013), Biotechnol. Lett., 35, 921-927.
[Tural 2013] Tural, B.; Tural, S.; Demir, A.S. Carboligation reactions mediated by benzoylformate decarboxylase immobilized on a magnetic solid support (2013), Chirality, 25, 415-421.
[Andrews 2013] Andrews, F.H.; McLeish, M.J. Using site-saturation mutagenesis to explore mechanism and substrate specificity in thiamin diphosphate-dependent enzymes (2013), FEBS J., 280, 6395-6411.
[Tural 2014] Tural, B.; Tarhan, T.; Tural, S. Covalent immobilization of benzoylformate decarboxylase from Pseudomonas putida on magnetic epoxy support and its carboligation reactivity (2014), J. Mol. Catal. B, 102, 188-194.
[Andrews 2014] Andrews, F.H.; Rogers, M.P.; Paul, L.N.; McLeish, M.J. Perturbation of the monomer-monomer interfaces of the benzoylformate decarboxylase tetramer (2014), Biochemistry, 53, 4358-4367 .
[Andrews 2015] Andrews, F.H.; Horton, J.D.; Shin, D.; Yoon, H.J.; Logsdon, M.G.; Malik, A.M.; Rogers, M.P.; Kneen, M.M.; Suh, S.W.; McLeish, M.J. The kinetic characterization and X-ray structure of a putative benzoylformate decarboxylase from M. smegmatis highlights the difficulties in the functional annotation of ThDP-dependent enzymes (2015), Biochim. Biophys. Acta, 1854, 1001-1009 .
[Berheide 2015] Berheide, M.; Kara, S.; Liese, A. Reversibility of asymmetric catalyzed C-C bond formation by benzoylformate decarboxylase (2015), Catal. Sci. Technol., 5, 2418-2426 .
[Andrews 2016] Andrews, F.; Wechsler, C.; Rogers, M.; Meyer, D.; Tittmann, K.; McLeish, M. Mechanistic and structural insight to an evolved benzoylformate decarboxylase with enhanced pyruvate decarboxylase activity (2016), Catalysts, 6, 190 .
[Tural 2015] Tural, S.; Tural, B.; Demir, A.S. Heterofunctional magnetic metal-chelate-epoxy supports for the purification and covalent immobilization of benzoylformate decarboxylase from Pseudomonas putida and its carboligation reactivity (2015), Chirality, 27, 635-642 .